Pathway figure: The proposed functional roles of T
Paper: The legacy of larval infection on immunological dynamics over metamorphosis. Justin T. Critchlow, et al. Philos Trans R Soc Lond B Biol Sci. 2019 Oct 14;374(1783):20190066. PMC6711287, F1

Caption: The proposed functional roles of T. castaneum immune genes quantified in this study. Peptidoglycan recognition proteins homologues (e.g. PGRP-LC and PGRP-LA) are thought to recognize parasites and stimulate signalling cascades that result in the production of antimicrobial effectors. The immune factors in this study are involved in the melanization pathway (DDC), production of reactive oxygen species (DUOX), opsonization by phagocytes (TepB) and degradation of microbial peptidoglycan via amidase activity (PGRP-SC2). The expression of antimicrobial peptides defensin-1 and cecropin-3 provide read-outs on the activation of Toll and IMD pathways. (Online version in colour.)
